Organism: Pectobacterium carotovorum subsp. carotovorum (strain PC1)

Member: Elongation factor P, gene efp (PC1_3765), UniProt C6DFP1
  Location: Cytoplasm
  Function: Involved in peptide bond synthesis. Alleviates ribosome stalling that occurs when 3 or more consecutive Pro residues or the sequence PPG is present in a protein, possibly by augmenting the peptidyl transferase activity of the ribosome. Modification of Lys-34 is required for alleviation.
  Evidence for the pathway: by sequence model
Member: Elongation factor protein EfpL, gene efpL (PC1_1649), UniProt C6DEK5
  Location: Cytoplasm
  Function: Involved in peptide bond synthesis. Alleviates ribosome stalling at di-proline-containing sequences; in rare cases stalled nascent peptides lacking di-Pro can also be rescued.
  Evidence for the pathway: by sequence model

Pathway: polypeptide chain elongation (protein biosynthesis) in Pectobacterium carotovorum subsp. carotovorum (strain PC1).
